Red nodes are genes of CMTgset, and the green nodes are nonoriginal/extended genes
Identification of Candidate Genes Associated with Charcot-Marie-Tooth Disease by Network and Pathway Analysis. Min Zhong, et al. Biomed Res Int. 2020;2020:1353516. PMC7532371, F5

The red nodes are genes of CMTgset, and the green nodes are nonoriginal/extended genes.

Possible Homo sapiens genes, matched automatically to the figure's text: MTMR1, LMTK1, SBF2, PNISR, HSPA4, MTMR2, CRYAB, HSPB8, MLF2, ATP1A1, HSP90AB1, NEFH, HSP90AA1, EGFR, DCTN5, DCTN4, BICD2, NIN, STUB1, HSPB6, SCLT1, MAGED1, SNW1, GRB2, MAPRE1, TMEM17
